Reaction catalysed:
- L-serine + ATP = O-phospho-L-serine + ADP + H(+)
Rhea reactions: L-serine + ATP = O-phospho-L-serine + ADP + H(+) (RHEA:59112)
Cofactors recorded on its proteins: Mg(2+) (3)
Pathways recorded on its proteins:
- Siderophore biosynthesis (1)

Swiss-Prot proteins (4 in 4 organisms):
- Desulfurococcus amylolyticus (strain DSM 18924 / JCM 16383 / VKM B-2413 / 1221n) (Desulfurococcus kamchatkensis): DKAM_0858 (B8D503)
- Desulfurococcus mucosus (strain ATCC 35584 / DSM 2162 / JCM 9187 / O7/1): Desmu_0904 (E8R9N2)
- Staphylococcus aureus (strain NCTC 8325 / PS 47): sbnI (Q2G1M5)
- Staphylothermus marinus (strain ATCC 43588 / DSM 3639 / JCM 9404 / F1): Smar_0555 (A3DM02)

This is EC 2.7.1.225, L-serine kinase (ATP).
Class: Transferases (EC 2.-.-.-) > Transferring phosphorus-containing groups (EC 2.7.-.-) > Phosphotransferases with an alcohol group as acceptor (EC 2.7.1.-)
Comments:
- The enzyme, characterized from the bacterium Staphylococcus aureus, is involved in the biosynthesis of L-2,3-diaminopropanoate, which is used by that organism as a precursor for the biosynthesis of the siderophore staphyloferrin B.
